Pathway figure: Coagulation and complement: Key innate defense participants in a seamless web
Paper: Coagulation and complement: Key innate defense participants in a seamless web. Edward L. G. Pryzdial, et al. Front Immunol. 2022;13:918775. PMC9398469, F4
Text mining of the figure suggests these Mus musculus genes: lla, Par1, Par3

Caption: The Thrombin-Complement Web. Although the conditions under which this pathway exists in vivo remain to be shown, thrombin (IIa), in combination with the bona fide C5 convertase (not shown), cleaves C5 to C5bT and C5a, which promote assembly of the MAC and an anaphylactic response, respectively. The MAC may induce the generation of extracellular vesicles, a well-documented source of TF. Thrombin also cleaves C3 to generate anaphylatoxin C3a. Via PARs 1, 3 and 4, thrombin triggers modulation of many cell types. In particular, P-selectin (P-Sel) can associate with C3b to upregulate the AP. Stimulation through PARs also facilitates expression of TF activity to further the thrombin-mediated effects on complement.
